3-sulfopropanediol degradation III

Organisms with evidence: not recorded in this copy
Source: MetaCyc

Reactions in order:
1. (2S)-3-sulfopropanediol => hydroxyacetone + sulfite + H+ (EC 4.4.1.41; RXN-22108)
   enzyme: (2S)-3-sulfopropanediol sulfolyase, gene not recorded

Identifier: PWY-8215
Synonyms: DHPS degradation III,2,3-dihydroxypropane-1-sulfonate degradation III
Pathway class: 3-Sulfopropanediol Degradation
Expected taxonomic range: Bacteria
